(Gal)5 (GalNAc)2 (Glc)1 (GlcNAc)4 (LFuc)2 (Cer)1
KEGG glycan G03708

Properties:
* Mass: 2484.3 (Cer)
* Composition: (Gal)5 (GalNAc)2 (Glc)1 (GlcNAc)4 (LFuc)2 (Cer)1

Classification:
* Glycan epitopes [br08111.html]

Cross-references:
* CCSD
* GlyTouCan: G79776GW
* JCGGDB: JCGG-STR000234
* GlycoEpitope: EP0257
